MNXR112510: 3-hydroxyethylbacteriochlorophyllide-a:ferredoxin oxidoreductase

Reaction: 3-(1-hydroxyethyl)chlorophyllide a (MNXM1108427) + 2 a reduced ferredoxin [iron-sulfur] cluster (MNXM169) + H(+) (MNXM1) + ATP (MNXM3) + H2O (WATER) = 2 an oxidized ferredoxin [iron-sulfur] cluster (MNXM178) + ADP (MNXM40333) + 3-Hydroxyethylbacteriochlorophyllide a (MNXM740451) + phosphate (MNXM9)
Mass and charge balanced.
EC numbers: 1.3.7.15 (chlorophyllide a reductase)

The same reaction in each source database:
- KEGG R09060 (3-hydroxyethylbacteriochlorophyllide-a:ferredoxin oxidoreductase): 3-Hydroxyethylchlorophyllide a + 2 Reduced ferredoxin + ATP + H2O + 2 H+ <=> 3-Hydroxyethylbacteriochlorophyllide a + 2 Oxidized ferredoxin + ADP + Orthophosphate
